Multiscale Strain Transfer in Cartilage
Multiscale Strain Transfer in Cartilage. Manuela A. Boos, et al. Front Cell Dev Biol. 2022;10:795522. PMC8855033, F2

Different cell membrane receptors and signalling molecules are involved in chondrocyte mechanotransduction. Transmembrane ion channels induce intracellular Ca2+signalling upon mechanical stimulation of cartilage and regulate extracellular matrix (ECM) biosynthesis. Integrins serve as a link between ECM molecules and the cytoskeleton and lead to an activation of the MAPK pathway. Signalling molecules such as Wnt activate intracellular signalling cascades that are important for cartilage homeostasis.

Automatic matches of the figure's words to Homo sapiens gene names (unchecked): ACTA1, ACTA2, ACTB, ACTC1, ACTG1, ACTG2, CRK, MAPK14, MAPK1, AIMP2, GRAP2, AHSA1, POLDIP2, MAPK11, MAPK12, MAPK13, MAPK3, MAPK8, MAPK9, MAPK10, LONP1, CTNNB1, WNT1, WNT2, WNT2B, WNT3, WNT3A, WNT4, WNT6, WNT7A, WNT7B, WNT8A, WNT8B, WNT9A, WNT9B, WNT10A, WNT10B, WNT11, WNT16, WNT5A, WNT5B
